phoratoxon
Cavia porcellus, Comparative Toxicogenomics Database, MeSH C037327

Phoratoxon results in decreased activity of protein:
- BCHE (PMID 33592259)
